Reaction class: C1a-C6a:*+*-O6a+O6a:C2c-C2c
KEGG reaction class RC02089 (atom-type changes at the reaction centre, the different atoms and the matched atoms)

[Substrate-product pairs]
  Amorpha-4,11-diene / Artemisinate
  (+)-Germacrene A / Germacrene A acid
  4,4'-Diaponeurosporene / 4,4'-Diaponeurosporenic acid

[Reactions]
  4,4'-Diaponeurosporene + 3 Reduced acceptor + 3 Oxygen <=> 4,4'-Diaponeurosporenic acid + 3 Acceptor + 4 H2O (R07654)
  Amorpha-4,11-diene + 3 Oxygen + 3 [Reduced NADPH---hemoprotein reductase] <=> Artemisinate + 3 [Oxidized NADPH---hemoprotein reductase] + 4 H2O (R10026)
  (+)-Germacrene A + 3 [Reduced NADPH---hemoprotein reductase] + 3 Oxygen <=> Germacrene A acid + 3 [Oxidized NADPH---hemoprotein reductase] + 4 H2O (R12128)

[Pathways]
  Carotenoid biosynthesis (rn00906)
  Biosynthesis of secondary metabolites (rn01110)

[Orthologs]
  diapolycopene oxygenase [EC:1.14.99.44] (K10210)
